2-carboxylate-4-methyl-5-beta-(ethyl adenosine 5-diphosphate) thiazole (cpd26630) in ModelSEED biochemistry

formula C17H19N6O12P2S, charge -3, mass 596.0; SMILES Cc1nc(C(=O)[O-])sc1CCOP(=O)([O-])OP(=O)([O-])OC[C@H]1O[C@@H](n2cnc3c(N)ncnc32)[C@H](O)[C@@H]1O; InChIKey VGXBGQACJQRWLV-LKGUXBDMSA-K

Synonyms: ADP-5-ethyl-4-methylthiazole-2-carboxylate; AHZ; Adenosine diphospho-5-beta-ethyl-4-methylthiazole-2-carboxylic acid; adenosine diphosphate 5-(beta-ethyl)-4-methyl-thiazole-2-carboxylic acid; adenylated thiazole

KEGG C20784; MetaCyc CPDQT-400; ChEBI 139151

Formed in:
- NAD + Glycine + L-Cysteine => 3 H2O + L-Alanine + Nicotinamide + 2-carboxylate-4-methyl-5-beta-(ethyl adenosine 5-diphosphate) thiazole (rxn27029)
- NAD + Glycine + S-donor <=> 3 H2O + Nicotinamide + 2-carboxylate-4-methyl-5-beta-(ethyl adenosine 5-diphosphate) thiazole (rxn40427)
- NAD + Glycine + H2S => 3 H2O + H+ + Nicotinamide + 2-carboxylate-4-methyl-5-beta-(ethyl adenosine 5-diphosphate) thiazole (rxn45535, EC 2.4.2.59)
- NAD + Glycine + PROT-CYS <=> 3 H2O + 3 H+ + Nicotinamide + 2-carboxylate-4-methyl-5-beta-(ethyl adenosine 5-diphosphate) thiazole + Thyroglobulin-aminoacrylates (rxn47854, EC 2.4.2.60)
- NAD + Glycine + [ADP-thiazole synthase]-L-cysteine <=> 3 H2O + 2 H+ + Nicotinamide + 2-carboxylate-4-methyl-5-beta-(ethyl adenosine 5-diphosphate) thiazole + [ADP-thiazole synthase]-dehydroalanine (rxn53950)
Consumed in:
- H2O + 2-carboxylate-4-methyl-5-beta-(ethyl adenosine 5-diphosphate) thiazole => CO2 + AMP + H+ + 4-Methyl-5--2-phosphoethyl-thiazole (rxn27030)
- Nicotinamide + 2-carboxylate-4-methyl-5-beta-(ethyl adenosine 5-diphosphate) thiazole => NAD + Glycine + L-Cysteine (rxn38703)
- H2O + 2-carboxylate-4-methyl-5-beta-(ethyl adenosine 5-diphosphate) thiazole => AMP + 2 H+ + 2-(2-Carboxy-4-methylthiazol-5-yl)ethyl phosphate (rxn40448)